Increased activity of IkB/NFkB as the basis of the chronic inflammation and insulin resistance in type 2 diabetes
Obesity and Stroke: Does the Paradox Apply for Stroke?. Gabriel A Quiñones-Ossa, et al. Neurointervention. 2021 Mar;16(1):9-19. PMC7946563, F1

Increased activity of IkB/NFkB as the basis of the chronic inflammation and insulin resistance in type 2 diabetes. Intracellular fatty acyl-CoA levels found in insulin resistance and lipotoxicity, in correlation to the subsequent activation of the enzyme IkB kinase (via inflammatory factors such as fatty acyl-CoAs), will phosphorylate IkB, causing the release of NFkB (upon the polyubiquitination and degradation of IkB), which enters the nucleus where it is responsible for inflammation, cell proliferation and atherogenesis by the stimulation of inflammatory cytokines, growth factors, and iNOS, which in turn will stimulate TNFα, IL-6, and PKC, which will impede insulin signaling by serine phosphorylation of IRS-1 ultimately, causing insulin resistance. Therefore, the increased activity of IkB/NFkB will not only instigate inflammation but also further aid and boost atherogenesis. The MAP kinase pathway is responsible for the insulin-stimulated glucose impaired metabolism and for this reason, related to cardiovascular diseases. FACoA, Fatty acyl-CoA; IkB, Inhibitor kβ; IL1 and IL6, Interleukins 1 and 6; IRS, Insulin Receptor Substitute 1; MAP, Mitogen-Activated Protein; NFkB, Nuclear factor kβ; NO, Nitric Oxide; NOS, Nitric Oxide Synthase; PI3K, Phosphoinositide 3-kinase; PKC, Protein Kinase C; SCH, Src homology 2 domain; TNFα, Tumor Necrosis Factor alpha; Inflam, Inflammatory. Adapted and modified from the article of Yazici and Sezer (Adv Exp Med Biol 2017;960:277-304) [].
